L-isoleucine degradation I (MetaCyc pathway; reactions matched in BKMS-react)

- 3-hydroxy-2-methylbutyryl-CoA dehydrogenase (EC 1.1.1.178) [Homo sapiens HSD17B10; Mus musculus Hsd17b10]; 3-hydroxyacyl-CoA dehydrogenase (EC 1.1.1.35) [Homo sapiens EHHADH, HSD17B10, HADH; Mus musculus Ehhadh, Hsd17b10, Hadh; Escherichia coli K-12 fadB, fadJ; Arabidopsis thaliana AIM1, MFP2; Bacillus subtilis subsp. subtilis str. 168 fadN]: (2S,3S)-3-hydroxy-2-methylbutanoyl-CoA + NAD+ = 2-methylacetoacetyl-CoA + NADH + H+
   note: natural substrates
   ids: KEGG R04203; MetaCyc 1.1.1.178-RXN; SABIO-RK 3919; BRENDA BR29237,BS187429
- branched-chain-amino-acid transaminase (EC 2.6.1.42) [Homo sapiens BCAT1, BCAT2; Mus musculus Bcat1, Bcat2; Saccharomyces cerevisiae S288C BAT1, BAT2; Escherichia coli K-12 ilvE; Arabidopsis thaliana BCAT1, BCAT2, BCAT3, BCAT5, BCAT6; Bacillus subtilis subsp. subtilis str. 168 ilvE, ilvK]; 2-aminohexanoate transaminase (EC 2.6.1.67); (R)-amine:2-oxo acid transaminase (EC 2.6.1.B21): L-isoleucine + 2-oxoglutarate = 3-methyl-2-oxopentanoate + L-glutamate
   note: Also acts on L-leucine and L-valine.; natural substrates
   ids: KEGG R02199; MetaCyc BRANCHED-CHAINAMINOTRANSFERILEU-RXN; SABIO-RK 2171,9086; BRENDA BS356522,BS452227
- short-chain-enoyl-CoA hydratase (EC 4.2.1.150); enoyl-CoA hydratase (EC 4.2.1.17) [Homo sapiens HADHA, ECHS1, EHHADH; Mus musculus Hadha, Echs1, Ehhadh; Escherichia coli K-12 fadB, fadJ, paaF; Arabidopsis thaliana AIM1, ECHIA, At4g16800, MFP2; Bacillus subtilis subsp. subtilis str. 168 fadB]: tiglyl-CoA + H2O = 3-hydroxy-2-methylbutanoyl-CoA
   note: natural substrates
   ids: KEGG R04204; MetaCyc TIGLYLCOA-HYDROXY-RXN; SABIO-RK 3920; BRENDA BS444413
- branched-chain alpha-keto acid dehydrogenase system (EC 1.2.1.25): (S)-3-Methyl-2-oxopentanoic acid + CoA + NAD+ <=> (S)-2-Methylbutanoyl-CoA + CO2 + NADH + H+
   note: multi-step reaction   possibly identical to branched-chain alpha-keto acid dehydrogenase complex (see R04225+R03174+R07618); This reaction is the sum of three reactions (EC 1.2.4.4, EC 2.3.1.168, and EC 1.8.1.4). ; natural substrates, multi-step reaction
   ids: KEGG R03171; MetaCyc 2KETO-3METHYLVALERATE-RXN
- short-chain 2-methylacyl-CoA dehydrogenase (EC 1.3.8.5) [Homo sapiens ACAD8, ACADSB; Mus musculus Acad8, Acadsb]: (2S)-2-methylbutanoyl-CoA + oxidized electron-transfer flavoprotein + H+ = (E)-2-methylcrotonoyl-CoA + reduced electron-transfer flavoprotein
   note: natural substrates, generic, protein
   ids: MetaCyc 2-METHYLACYL-COA-DEHYDROGENASE-RXN
- acetyl-CoA C-acyltransferase (EC 2.3.1.16) [Homo sapiens HADHB, SCP2, ACAA1, ACAA2; Mus musculus Hadhb, Scp2, Acaa1a, Acaa1b, Acaa2; Saccharomyces cerevisiae S288C POT1; Escherichia coli K-12 fadA, fadI; Arabidopsis thaliana KAT1, PED1, KAT5; Bacillus subtilis subsp. subtilis str. 168 fadA]; acetyl-CoA C-acetyltransferase (EC 2.3.1.9) [Homo sapiens ACAT2, ACAA1, ACAT1, ACAA2; Mus musculus Acat2, Acaa1a, Acaa1b, Acat1, Acaa2; Saccharomyces cerevisiae S288C ERG10; Escherichia coli K-12 atoB, yqeF; Arabidopsis thaliana ACCT1, ACCT2; Bacillus subtilis subsp. subtilis str. 168 mmgA]: 2-methylacetoacetyl-CoA + CoA = acetyl-CoA + propionyl-CoA
   note: natural substrates
   ids: KEGG R00927; MetaCyc METHYLACETOACETYLCOATHIOL-RXN; SABIO-RK 1247; BRENDA BS407013
Gene names in square brackets are Swiss-Prot proteins with that EC number.